MNXR169802: reaction in the MetaNetX namespace

Reaction: 5-hydroxy-octadecanoate + (9Z)-octadecenoate + H(+) = 5-(9Z-octadecenoyloxy)-octadecanoate + H2O
Mass and charge balanced.
Compounds:
- 5-hydroxy-octadecanoate (MNXM104655; chebi:136370), C18H35O3, charge -1, SMILES CCCCCCCCCCCCCC(O)CCCC(=O)[O-]
- (9Z)-octadecenoate (MNXM1364393; chebi:30823), C18H33O2, charge -1, SMILES CCCCCCCC/C=C\CCCCCCCC(=O)[O-]
- H(+) (MNXM1; mnx:PROTON), H, charge 1, SMILES [H+]
- 5-(9Z-octadecenoyloxy)-octadecanoate (MNXM487776; chebi:136389), C36H67O4, charge -1, SMILES CCCCCCCC/C=C\CCCCCCCC(=O)OC(CCCCCCCCCCCCC)CCCC(=O)[O-]
- H2O (WATER; mnx:WATER), H2O, charge 0, SMILES [H]O[H]

The same reaction in each source database:
- Rhea 52100: 5-(9Z-octadecenoyloxy)-octadecanoate + H2O = 5-hydroxy-octadecanoate + (9Z)-octadecenoate + H(+)
